Genetic Polymorphisms in Base Excision Repair (BER) and Nucleotide Excision Repair (NER) Pathways as Potential Biomarkers for Gynecological Cancers: A Comprehensive Literature Review
Genetic Polymorphisms in Base Excision Repair (BER) and Nucleotide Excision Repair (NER) Pathways as Potential Biomarkers for Gynecological Cancers: A Comprehensive Literature Review. Magdalena Szatkowska, et al. Cancers (Basel). 2025 Jul;17(13). PMC12249323, F3

Interactions of DNA repair pathways: Base Excision Repair (BER), Nucleotide Excision Repair (NER), Single-Strand Break Repair (SSBR), Double-Strand Break Repair (DSBR), including Homologous Recombination (HR), Non-Homologous End Joining (NHEJ), and Alternative End Joining (ALT-EJ). The red downward arrow symbolizes reduced or absent activity of specific repair proteins, which may shift the balance of repair processes, forcing cells to rely on alternative, often less accurate pathways. This imbalance is particularly significant in the context of PARP inhibitor treatment and mutations in BRCA1/2 genes, where the loss of effective repair mechanisms leads to the accumulation of DNA damage, potentially resulting in synthetic lethality, in which cancer cells are selectively eliminated due to their inability to repair critical DNA damage

Possible Homo sapiens genes, matched automatically to the figure's text: PARP1, BRCA1, BRCA2
